Thiram
Danio rerio, Comparative Toxicogenomics Database, MeSH D013893

Thiram results in decreased expression of mRNA:
- abcc4, abi1a, acadvl, ache, acin1a, actb1, actc1a, actr3, adcy6a, add1, add3a, adh5, adka, adrm1, aga, ahcyl2b, ahr2, aif1l, akt2, aldh6a1, ammecr1, amotl2b, angpt1, ankrd10a, ankrd12, ankrd6b, ap1g1, appa, arf1, arf5, arhgap10, arl9, arpc5a, atg4c, atl3, atp2a2b, atp5mg, atp6v1d, atrxl, bcl7a, bcl9, brap, brd2a, brd7, bsg, cab39l1, calm1a, calm2b, calm3a, camk2a, canx, cars1, caska, cavin4b, cbl, cbx1a, cct2, cdc42se1, cdh11, cdkal1, cdkn1bb, clasrp, clptm1, cmtm4, cnbpb, col18a1a, col1a2, commd2, cpne3, cpsf6, creg2, crim1, cry4, csnk1a1, csnk1g1, ctnna1, ctnnb1, ctsc, cygb1, dapk3, dctn1a, ddi2, ddx19b, ddx5, ddx54, dhrs13a.3, dnajb1a, dnmt3aa, dnmt3bb.1, dpf2, dvl2, DVL3, dync1li2, ebf3a, efemp2a, efna1a, efnb1, efnb2a, efnb3b, ehd1a, ehd1b, eif1b, eif3l, eif5a, eipr1, elf2b, elmo1, elovl5, elp4, eno1a, epb41l3b, epha4a, ephb3a, ephb4b, ephx2, epn1a, eps15l1a, ergic2, ets1, etv5a, eya1, fabp3, fancd2, fastk, FAT1, fcho2, fer, fgfr3, fhl1a, fmr1, fth1a, fxr2, gdi1, gipc1, gldc, glyr1, gna11b, gnb1b, gnb1l, gnsb, gpd1l, gpia, gpkow, gps1, gpsm1b, grb2b, gsk3ba, h3f3c, hdgfl2, heg1 (PMID 20530235)
- hells, hmga2, hmgcrb, hnrnpl, hnrnpub, hps5, hpse2, hsd17b10, hsp90ab1, hspa9, hspd1, htra1b, igf1ra, igf2bp3, igfbp5b, il1rl1, insig2, ints7, irf2bp2b, itga5, jag1a, jag1b, jak1, junba, kansl2, kat6a, kctd15a, kctd15b, kdm6bb, kdm7aa, kif1b, klf15, kmt5b, kpna3, krt8, ldb1b, ldlra, lmnb1, loxl1, maco1a, mafb, mafk, mapk1, mbnl2, mbnl3, mcamb, mcm6, met, metap2b, mknk2b, mmut, morc2, mxc, nap1l1, nars1, nat10, ncam2b, nckap1, ndnl2, nfat5a, nfia, nme7, nono, nsfa, ns:zf-e239, ntn1a, nucb1, nucks1a, nudt3b, nup54, opa1, orai1b, otud7b, pabpn1, pafah1b1a, pafah1b1b, paip1, pak2a, pank1b, pax6b, pbrm1l, pbx4, pcdh1g5, pcdh2a39, pcsk7, pcyox1, pcyt2, pde4ba, pdgfra, pdia6, pds5b, phactr4b, pik3r2, pkd2, pknox2, pla2g4aa, plekha8, plod3, plpp3, pmpcb, pnn, pnp5b, pola1, ppm1ba, ppp1cbl, ppp1r10, PPP2R5C, ppp3r1a, ppp4r3b, ppp6r3, prdm1a, prkar1aa, prmt7, prpf39, psmb3, psmb5, psmd13, ptenb, pter, ptpn11a, puf60b, PURA, qkia, rab14, rab23, rab5ab, ralgps2, rarga, rasgef1ba, rb1, rbks, rbmx, rbpja, rflna, rhpn2, rmnd5b, rpl18, rpl3, rpl39, rpl6, rpl8, rplp0, rps10, rps28, rrm1, rrp1, rsrc2, runx1, sap130a, sbno1 (PMID 20530235)
- sdha, sec23a, sec31a, serpinb1l3, sfxn2, sgcb, st3gal8, sirt5, skia, skib, slc12a2, slc25a20, slc25a26, slc25a28, slit2, sltm, smad2, smarca4a, smarca5, smarcb1a, smarcc1a, smc2, smc3, snx27a, sox9a, spryd3, ssb, st3gal2, st3gal4, stau2, stom, sucla2, supt4h1, syncrip, tbx2b, tbx3a, tcf12, tcf4, tent5c, tex10, tgfb1a, tgfb2, tgfb3, tlcd4b, tll1, tlx2, tmpoa, tnfsf10l, tob1b, tomm70, top2b, tpm4a, tsc1a, tsc22d3, tubb4bb, tube1, txnl1, tyro3, ube2q1, ube2r2, ube4b, ubfd1, ubb, uck1, unk, upf1, usf2, usp42, usp5, utp15, vangl2, vat1, waca, wars1, xkr7b, xpo6, zhx2a (PMID 20530235)
- hmgcra (PMID 32553615)

Thiram results in increased expression of mRNA:
- abhd14a, acadm, acot9.1, acy3.1, adoa, aldh1a2, aldh3a2a, aldh3b1, anxa11a, anxa1a, arhgap11a, arrb2b, atp6v0d1, atp6v1c1b, ATP6V1E1, azin1b, b3gnt7, b9d1, baiap2l1a, bcl2l1, BCL7B, bdnf, becn1, bhlhe40, bmpr1aa, bokb, camk2d2, camsap1a, cavin2a, zng1a, cbx2, ccng2, ccnq, cd74b, cdc42l2, cdipt, cebpd, cfl1, ch25h, chmp3, chtf18, clic3, ift38, col5a2a, COL9A1, col9a2, cpne2, cpt1b, crabp1b, crabp2a, crbn, cry-dash, crygm4, ctnna2, cyp19a1a, cyp26a1, dachc, decr2, derl1, dffa, dhps, dio2, dip2ba, dkk1b, dmrt2a, drg2, dub, echs1, eef2kmt, efhd1, egln3, eif3eb, ercc8, etfa, fabp7a, fbxl15, fermt3b, fgfrl1a, fkbp14, foxm1, ncs1a, ftcd, gadd45aa, gadd45ba, galcb, gata3, gatm, gde1, gipc2, glrx2, gna14, gne, gnptab, gpsm2, gstm.1, gstt1b, gulp1a, hacl1, hagh, hebp2, heg1, hes4, herpud2, hinfp, hk1, hnrnpca, hoxb5b, hpca, hsd17b3, hspb7, htra1a, idh3g, ift81, ik:tdsubc_1a12, ikzf5, ing1, irf1b, irf10, itgb1b.2, jkamp, jpt2, kdr, khk, kif18a, klhl41b, ldb1a, ldha, lef1, lhb, lhfpl6, lipg, lmo1, lnx2a, loxl3b, ltv1, lyn, lyrm1, mat1a, mbd3a, mcee, mcm3l, mdm2, meig1, mibp, minpp1b, mob1bb, mob3c, mpdu1a, mrps33, msto1 (PMID 20530235)
- mtg1, mvk, myd88, ndel1b, neil1, nitr3d, nitr4a, nme4, nqo1, nr1h4, nr2f5, nsmce1, NT5C2, ola1, optc, osbpl3a, pcbd1, pcgf5b, pdcb, pde12, pgm3, phlda3, pi4k2a, pigl, pigp, pim1, pinx1, plekha1a, PLPP2, pnp5a, polr2g, polr3gla, pou3f3b, ppa2, ppm1da, ppp1r14aa, PRKCD, prpf31, psap, psmc3, rad1, ranbp1, rbpms2b, rcan3, rdh12, rdh12l, rdh14a, rfc3, rgn, rgs2, rgs8, rnd1a, rnf128a, rom1b, rrm2b, sass6, scg3, scinla, scrn3, sec22a, sec22ba, sertad2b, sfrp5, sh3gl1a, sh3gl3b, sh3glb2b, sh3yl1, shha, slc1a4, slc20a1a, slc25a16, slc25a46, slc2a8, slc35f2, slc43a2b, smndc1, snai2, spag7, spata4, spon1b, stap2a, stil, sulf1, surf4l, syap1, tatdn3, tbx15, tcf7l1b, thap4, tk2, tmco1, tmed1a, tmed3, tmed4, tmem170a, tmx2a, tnfaip1, tnn, tomm22, traf4b, tram1, trmt61a, tspan18a, uevld, vamp8, wdr82, wls, yipf1, yipf4, zcchc17, zdhhc16a, znf507, znrf2a, zpr1 (PMID 20530235)
- hoxb1a, igfbp1b (PMID 32553615)

Thiram affects the expression of mRNA:
- col2a1a (PMID 20530235)

Thiram results in decreased activity of protein mutant form:
- hsd11b2 (PMID 22796344)

Interactions in context:
- LOX results in decreased susceptibility to Thiram (PMID 20045017)
- LOXL1 results in decreased susceptibility to Thiram (PMID 20045017)
- LOXL5B results in decreased susceptibility to Thiram (PMID 20045017)

Effects on cell and tissue processes:
- [Bungarotoxins results in decreased muscle contraction] inhibits the reaction [Thiram results in decreased notochord morphogenesis], in Embryo, Nonmammalian, Notochord (PMID 16051294)
- [tricaine results in decreased muscle contraction] inhibits the reaction [Thiram results in decreased notochord morphogenesis], in Embryo, Nonmammalian, Notochord (PMID 16051294)
- Thiram results in decreased notochord morphogenesis, in Notochord (PMID 24136191)
- Thiram results in decreased notochord morphogenesis, in Embryo, Nonmammalian, Notochord (PMID 16051294)
- Thiram results in decreased somite development, in Embryo, Nonmammalian, Torso, Somites (PMID 16051294)
